Ankrah2021 - Genome scale metabolic model of Drosophila gut microbe Acetobacter fabarum (BioModels MODEL2002040002): Cysteine biosynthesis
Organism: Acetobacter fabarum
2 reactions and 3 genes.

1. Serine O-acetyltransferase (SERAT), EC 2.3.1.30
   Acetyl-CoA + L-Serine ⇌ O-Acetyl-L-serine + CoA  (cytoplasm)
   Genes: HK20_11820

2. Cysteine synthase (CYSS), EC 2.5.1.47, 2.5.1.65
   O-Acetyl-L-serine + Hydrogen sulfide → Acetate + L-Cysteine + H+  (cytoplasm)
   Genes: HK20_02750 or HK20_10215

Genes: HK20_11820, HK20_02750, HK20_10215